β-ketoadipyl-CoA thiolase (3-ketoacyl-CoA thiolase, fadA, UniProt A6V383)

Organism: Pseudomonas paraeruginosa PA7
EC: 2.3.1.16

Function:
Catalyzes the final step of fatty acid oxidation in which acetyl-CoA is released and the CoA ester of a fatty acid two carbons shorter is formed.